# cocaine esterase
EC 3.1.1.84
Class: Hydrolases > Acting on ester bonds > Carboxylic-ester hydrolases
Systematic name: cocaine benzoylhydrolase
Also called: CocE; hCE2; hCE-2; human carboxylesterase 2

[Reaction]
* cocaine + H2O = ecgonine methyl ester + benzoate

[Reactions in KEGG]
* Cocaine + H2O <=> Ecgonine methyl ester + Benzoate (R06728)

[Substrates]
* cocaine; H2O

[Products]
* ecgonine methyl ester; benzoate

[Pathways]
* Tropane, piperidine and pyridine alkaloid biosynthesis (map00960)
* Metabolic pathways (map01100)
* Biosynthesis of secondary metabolites (map01110)

[Comment]
* Rhodococcus sp. strain MB1 and Pseudomonas maltophilia strain MB11L can utilize cocaine as sole source of carbon and energy [2,3].

[Orthologs]
* cocaine esterase (cocE, K21017)
* carboxylesterase 2 (CES2, K03927): human CES2

[History]
* EC 3.1.1.84 created 2010

[References]
* Gao D et al. Thermostable variants of cocaine esterase for long-time protection against cocaine toxicity. Mol Pharmacol 75:318-23 (2009) PMID:18987161
* Bresler MM et al. Gene cloning and nucleotide sequencing and properties of a cocaine esterase from Rhodococcus sp. strain MB1. Appl Environ Microbiol 66:904-8 (2000) PMID:10698749
* Britt AJ et al. Identification of a cocaine esterase in a strain of Pseudomonas maltophilia. J Bacteriol 174:2087-94 (1992) PMID:1551831
* Larsen NA et al. Crystal structure of a bacterial cocaine esterase. Nat Struct Biol 9:17-21 (2002) PMID:11742345
* Pindel EV et al. Purification and cloning of a broad substrate specificity human liver carboxylesterase that catalyzes the hydrolysis of cocaine and heroin. J Biol Chem 272:14769-75 (1997) PMID:9169443
